One subsystem of iEcE24377_1341, a genome-scale metabolic model of Escherichia coli O139:H28 str. E24377A: 38 reactions and 29 genes.

- D-Alanyl-D-alanine + H2O → 2 D-Alanine in the cytosol. D-alanine-D-alanine dipeptidase (EC 3.4.13.22), encoded by ddpX [EcE24377A_1677].
- H2O + Two disacharide linked murein units, tripeptide crosslinked tetrapeptide (A2pm->D-ala) (middle of chain) → Two linked disacharide tetrapeptide and tripeptide murein units (uncrosslinked, middle of chain) in the periplasm. Murein D,D-endopeptidase (murein3px4p) (periplasm), encoded by dacB [EcE24377A_3667] or mepA [EcE24377A_2623] or pbpG [EcE24377A_2424].
- Two linked disacharide tetrapeptide and tripeptide murein units (uncrosslinked, middle of chain) → N-Acetyl-D-glucosamine(anhydrous)N-Acetylmuramyl-tripeptide + N-Acetyl-D-glucosamine(anhydrous)N-Acetylmuramyl-tetrapeptide in the periplasm. Murein lytic transglycosylase (murein4p3p) (periplasm), encoded by mltE [EcE24377A_1338] or EcE24377A_2844 or mltC [EcE24377A_3309] or slt [EcE24377A_4991] or mltA [EcE24377A_3119] or mltB [EcE24377A_2985].
- N-Acetyl-D-glucosamine(anhydrous)N-Acetylmuramyl-tripeptide + H2O → L-alanine-D-glutamate-meso-2,6-diaminoheptanedioate + N-Acetyl-D-glucosamine(anhydrous)N-Acetylmuramic acid in the periplasm. N-Acetyl-D-glucosamine(anhydrous)N-Acetylmuramyl-tripeptide amidase (periplasm), encoded by amiA [EcE24377A_2721] or amiC [EcE24377A_3137] or EcE24377A_4727.
- L-alanine-D-glutamate-meso-2,6-diaminoheptanedioate [periplasm] + ATP [cytosol] + H2O [cytosol] → L-alanine-D-glutamate-meso-2,6-diaminoheptanedioate [cytosol] + ADP [cytosol] + H+ [cytosol] + Phosphate [cytosol]. Tripeptide (LalaDgluMdap) transport via ABC system (periplasm), encoded by mppA [EcE24377A_1542] and oppB [EcE24377A_1392] and oppC [EcE24377A_1393] and oppD [EcE24377A_1394] and oppF [EcE24377A_1395].
- L-alanine-D-glutamate-meso-2,6-diaminoheptanedioate + H2O → Meso-2,6-Diaminoheptanedioate + L-alanine-D-glutamate in the cytosol. L-alanyl-gamma-D-glutamyl-meso-diaminopimelate hydrolase, encoded by EcE24377A_1536.
- L-alanine-D-glutamate ⇌ L-alanine-L-glutamate in the cytosol. L-alanyl-gamma-glutamate epimerase (EC 5.1.1.20), encoded by EcE24377A_1537.
- L-alanine-L-glutamate + H2O → L-Alanine + L-Glutamate in the cytosol. L-alanyl-gamma-L-glutamate peptidase (EC 3.4.13.18), encoded by pepD [EcE24377A_0269].
- L-alanine-D-glutamate-meso-2,6-diaminoheptanedioate + ATP + UDP-N-acetylmuramate → ADP + H+ + Phosphate + UDP-N-acetylmuramoyl-L-alanyl-D-gamma-glutamyl-meso-2,6-diaminopimelate in the cytosol. UDP-N-acetylmuramate:L-alanyl-gamma-D-glutamyl-meso-diaminopimelate ligase, encoded by mpl [EcE24377A_4803].
- N-Acetyl-D-glucosamine(anhydrous)N-Acetylmuramic acid [periplasm] + H+ [periplasm] → N-Acetyl-D-glucosamine(anhydrous)N-Acetylmuramic acid [cytosol] + H+ [cytosol]. GlcNAc-anhMurNAc transport in via proton symport (periplasm), encoded by EcE24377A_0468.
- N-Acetyl-D-glucosamine(anhydrous)N-Acetylmuramic acid + H2O → N-Acetyl-D-glucosamine + 1,6-anhydrous-N-Acetylmuramate in the cytosol. N-Acetyl-D-glucosamine(anhydrous)N-Acetylmuramyl beta -1,4-N-acetylglucosaminidase, encoded by nagZ [EcE24377A_1229].
- N-Acetyl-D-glucosamine + ATP → N-Acetyl-D-glucosamine 6-phosphate + ADP + H+ in the cytosol. N-acetylglucosamine kinase (EC 2.7.1.59), encoded by nagK [EcE24377A_1241].
- 1,6-anhydrous-N-Acetylmuramate + ATP + H2O → N-acetylmuramate 6-phosphate + ADP + H+ in the cytosol. 1,6-anhydrous-N-Acetylmuramate kinase, encoded by EcE24377A_1850.
- N-Acetyl-D-glucosamine(anhydrous)N-Acetylmuramyl-tripeptide [periplasm] + H+ [periplasm] → N-Acetyl-D-glucosamine(anhydrous)N-Acetylmuramyl-tripeptide [cytosol] + H+ [cytosol]. GlcNAc-anhMurNAc tripeptide transport in via proton symport (periplasm), encoded by EcE24377A_0468.
- N-Acetyl-D-glucosamine(anhydrous)N-Acetylmuramyl-tripeptide + H2O → L-alanine-D-glutamate-meso-2,6-diaminoheptanedioate + N-Acetyl-D-glucosamine(anhydrous)N-Acetylmuramic acid in the cytosol. N-Acetyl-D-glucosamine(anhydrous)N-Acetylmuramyl-tripeptide amidase, encoded by ampD [EcE24377A_0112].
- N-Acetyl-D-glucosamine(anhydrous)N-Acetylmuramyl-tripeptide + H2O → N-Acetyl-D-glucosamine + 1,6-anhydrous-N-Acetylmuramyl-tripeptide in the cytosol. N-Acetyl-D-glucosamine(anhydrous)N-Acetylmuramyl-tripeptide beta -1,4-N-acetylglucosaminidase, encoded by nagZ [EcE24377A_1229].
- 1,6-anhydrous-N-Acetylmuramyl-tripeptide + H2O → L-alanine-D-glutamate-meso-2,6-diaminoheptanedioate + 1,6-anhydrous-N-Acetylmuramate in the cytosol. Anhydrous-N-Acetylmuramyl-tripeptide amidase, encoded by ampD [EcE24377A_0112].
- N-Acetyl-D-glucosamine(anhydrous)N-Acetylmuramyl-tetrapeptide + H2O → L-alanine-D-glutamate-meso-2,6-diaminoheptanedioate-D-alanine + N-Acetyl-D-glucosamine(anhydrous)N-Acetylmuramic acid in the periplasm. N-Acetyl-D-glucosamine(anhydrous)N-Acetylmuramyl-tetrapeptide amidase (periplasm), encoded by amiA [EcE24377A_2721] or amiC [EcE24377A_3137] or EcE24377A_4727.
- L-alanine-D-glutamate-meso-2,6-diaminoheptanedioate-D-alanine + H2O → L-alanine-D-glutamate-meso-2,6-diaminoheptanedioate + D-Alanine in the periplasm. Tetrapeptide L,D-carboxypeptidase (periplasm), no gene assigned.
- L-alanine-D-glutamate-meso-2,6-diaminoheptanedioate-D-alanine [periplasm] + ATP [cytosol] + H2O [cytosol] → L-alanine-D-glutamate-meso-2,6-diaminoheptanedioate-D-alanine [cytosol] + ADP [cytosol] + H+ [cytosol] + Phosphate [cytosol]. Tetrapeptide (LalaDgluMdapDala) transport via ABC system (periplasm), encoded by oppA [EcE24377A_1391] and oppB [EcE24377A_1392] and oppC [EcE24377A_1393] and oppD [EcE24377A_1394] and oppF [EcE24377A_1395].
- L-alanine-D-glutamate-meso-2,6-diaminoheptanedioate-D-alanine + H2O → L-alanine-D-glutamate-meso-2,6-diaminoheptanedioate + D-Alanine in the cytosol. Tetrapeptide L,D-carboxypeptidase, encoded by ldcA [EcE24377A_1337].
- L-alanine-D-glutamate-meso-2,6-diaminoheptanedioate-D-alanine + ATP + UDP-N-acetylmuramate → ADP + H+ + Phosphate + UDP-N-acetylmuramoyl-L-alanyl-D-gamma-glutamyl-meso-2,6-diaminopimelate-D-alanine in the cytosol. UDP-N-acetylmuramate:L-alanyl-gamma-D-glutamyl-meso-diaminopimelate-D-alanine ligase, encoded by mpl [EcE24377A_4803].
- H2O + UDP-N-acetylmuramoyl-L-alanyl-D-gamma-glutamyl-meso-2,6-diaminopimelate-D-alanine → D-Alanine + UDP-N-acetylmuramoyl-L-alanyl-D-gamma-glutamyl-meso-2,6-diaminopimelate in the cytosol. UDP-N-acetylmuramoyl-L-alanyl-D-gamma-glutamyl-meso-2,6-diaminopimelate-D-alanine L,D-carboxypeptidase, encoded by ldcA [EcE24377A_1337].
- N-Acetyl-D-glucosamine(anhydrous)N-Acetylmuramyl-tetrapeptide + H2O → D-Alanine + N-Acetyl-D-glucosamine(anhydrous)N-Acetylmuramyl-tripeptide in the periplasm. N-Acetyl-D-glucosamine(anhydrous)N-Acetylmuramyl-tetrapeptide L,D-carboxypeptidase (periplasmic), no gene assigned.
- N-Acetyl-D-glucosamine(anhydrous)N-Acetylmuramyl-tetrapeptide [periplasm] + H+ [periplasm] → N-Acetyl-D-glucosamine(anhydrous)N-Acetylmuramyl-tetrapeptide [cytosol] + H+ [cytosol]. GlcNAc-anhMurNAc tetrapeptide transport in via proton symport (periplasm), encoded by EcE24377A_0468.
- N-Acetyl-D-glucosamine(anhydrous)N-Acetylmuramyl-tetrapeptide + H2O → L-alanine-D-glutamate-meso-2,6-diaminoheptanedioate-D-alanine + N-Acetyl-D-glucosamine(anhydrous)N-Acetylmuramic acid in the cytosol. N-Acetyl-D-glucosamine(anhydrous)N-Acetylmuramyl-tetrapeptide amidase, encoded by ampD [EcE24377A_0112].
- N-Acetyl-D-glucosamine(anhydrous)N-Acetylmuramyl-tetrapeptide + H2O → D-Alanine + N-Acetyl-D-glucosamine(anhydrous)N-Acetylmuramyl-tripeptide in the cytosol. N-Acetyl-D-glucosamine(anhydrous)N-Acetylmuramyl-tetrapeptide L,D-carboxypeptidase, encoded by ldcA [EcE24377A_1337].
- N-Acetyl-D-glucosamine(anhydrous)N-Acetylmuramyl-tetrapeptide + H2O → N-Acetyl-D-glucosamine + 1,6-anhydrous-N-Acetylmuramyl-tetrapeptide in the cytosol. N-Acetyl-D-glucosamine(anhydrous)N-Acetylmuramyl-tetrapeptide beta -1,4-N-acetylglucosaminidase, encoded by nagZ [EcE24377A_1229].
- 1,6-anhydrous-N-Acetylmuramyl-tetrapeptide + H2O → L-alanine-D-glutamate-meso-2,6-diaminoheptanedioate-D-alanine + 1,6-anhydrous-N-Acetylmuramate in the cytosol. Anhydrous-N-Acetylmuramyl-tetrapeptide amidase, encoded by ampD [EcE24377A_0112].
- 1,6-anhydrous-N-Acetylmuramyl-tetrapeptide + H2O → D-Alanine + 1,6-anhydrous-N-Acetylmuramyl-tripeptide in the cytosol. Anhydrous-N-Acetylmuramyl-tetrapeptide L,D-carboxypeptidase, encoded by ldcA [EcE24377A_1337].
- H2O + Two disacharide linked murein units, pentapeptide crosslinked tetrapeptide (A2pm->D-ala) (middle of chain) → Two linked disacharide pentapeptide and tetrapeptide murein units (uncrosslinked, middle of chain) in the periplasm. Murein D,D-endopeptidase (murein5px4p) (periplasm), encoded by dacB [EcE24377A_3667] or mepA [EcE24377A_2623] or pbpG [EcE24377A_2424].
- H2O + Three disacharide linked murein units (tetrapeptide crosslinked tetrapeptide (A2pm->D-ala) & tetrapeptide corsslinked tetrapeptide (A2pm->D-ala)) (middle of chain) → Three disacharide linked murein units (tetrapeptide crosslinked tetrapeptide (A2pm->D-ala), one uncrosslinked tetrapaptide) (middle of chain) in the periplasm. Murein D,D-endopeptidase (murein4px4px4p) (periplasm), encoded by dacB [EcE24377A_3667] or mepA [EcE24377A_2623] or pbpG [EcE24377A_2424].
- Three disacharide linked murein units (tetrapeptide crosslinked tetrapeptide (A2pm->D-ala), one uncrosslinked tetrapaptide) (middle of chain) → N-Acetyl-D-glucosamine(anhydrous)N-Acetylmuramyl-tetrapeptide + Two disacharide linked murein units, tetrapeptide corsslinked tetrapeptide (A2pm->D-ala) (middle of chain) in the periplasm. Murein lytic transglycosylase (murein4px4p4p) (periplasm), encoded by mltB [EcE24377A_2985] or mltE [EcE24377A_1338] or mltC [EcE24377A_3309] or EcE24377A_2844 or slt [EcE24377A_4991] or mltA [EcE24377A_3119].
- H2O + Two disacharide linked murein units, tetrapeptide corsslinked tetrapeptide (A2pm->D-ala) (middle of chain) → Two linked disacharide tetrapeptide murein units (uncrosslinked, middle of chain) in the periplasm. Murein D,D-endopeptidase (murein4px4p) (periplasm), encoded by dacB [EcE24377A_3667] or mepA [EcE24377A_2623] or pbpG [EcE24377A_2424].
- Two linked disacharide tetrapeptide murein units (uncrosslinked, middle of chain) → 2 N-Acetyl-D-glucosamine(anhydrous)N-Acetylmuramyl-tetrapeptide in the periplasm. Murein lytic transglycosylase (murein4p4p) (periplasm), encoded by EcE24377A_2844 or mltC [EcE24377A_3309] or slt [EcE24377A_4991] or mltA [EcE24377A_3119] or mltB [EcE24377A_2985] or mltE [EcE24377A_1338].
- H2O + Two disacharide linked murein units, tripeptide crosslinked tripeptide (A2pm->A2pm) (middle of chain) → Two linked disacharide tripeptide murein units (uncrosslinked, middle of chain) in the periplasm. Murein L,D-endopeptidase (murein3px3p) (periplasm), no gene assigned.
- Two linked disacharide tripeptide murein units (uncrosslinked, middle of chain) → 2 N-Acetyl-D-glucosamine(anhydrous)N-Acetylmuramyl-tripeptide in the periplasm. Murein lytic transglycosylase (murein3p3p) (periplasm), encoded by mltE [EcE24377A_1338] or mltC [EcE24377A_3309] or EcE24377A_2844 or slt [EcE24377A_4991] or mltA [EcE24377A_3119] or mltB [EcE24377A_2985].
- H2O + Two disacharide linked murein units, pentapeptide corsslinked tripeptide (A2pm->A2pm) (middle of chain) → Two linked disacharide pentapeptide and tripeptide murein units (uncrosslinked, middle of chain) in the periplasm. Murein L,D-endopeptidase (murein5px3p) (periplasm), no gene assigned.

Subsystem: Murein Recycling